Relations of Homo sapiens UTP15 in Comparative Toxicogenomics Database, through Pathway Commons
Pathway Commons computed the links between genes from records about chemicals. Many just mean that two genes share a chemical or a treatment in the cited papers.

UTP15 has its expression controlled by FGF2 [PMID 37664457]; INS [PMID 28628672].
UTP15 has its state changed by AQP7 [PMID 11972053, 32406909]; AQP9 [PMID 11972053, 19341753, 32406909]; AS3MT [PMID 28537708, 32406909]; CTSL [PMID 23968587, 32406909]; GSTO1 [PMID 16930657, 32406909]; PNP [PMID 12928150, 19248796, 32406909]; SLCO1B1 [PMID 16479312, 32406909].
UTP15 is affected by 17beta-estradiol [PMID 31614463]; 2,3,7,8-tetrachlorodibenzodioxine [PMID 20106945, 21632981, 33387578]; 3-isobutyl-1-methyl-7H-xanthine [PMID 28628672]; CGP 52608 [PMID 28238834]; N(alpha)-methyl-L-tryptophan [PMID 31054353]; Resveratrol [PMID 23557933]; aflatoxin B1 [PMID 27153756]; aristolochic acid A [PMID 33212167]; arsenite(3-) [PMID 32406909]; bisphenol A [PMID 28628672, 37567409]; bisphenol F [PMID 28628672]; cadmium atom [PMID 35301059]; copper(II) sulfate [PMID 19549813]; cyclosporin A [PMID 20106945, 25562108]; dexamethasone [PMID 28628672]; dicrotophos [PMID 28302478]; diethylstilbestrol [PMID 36621641]; dioxygen [PMID 26516004]; ethyl methanesulfonate [PMID 23649840]; folic acid [PMID 21867686]; formaldehyde [PMID 20655997, 23649840]; hydrogen peroxide [PMID 20044591]; indometacin [PMID 28628672]; leflunomide [PMID 28988120]; methyl methanesulfonate [PMID 23649840].
UTP15 is affected by perfluorononanoic acid [PMID 32588087]; potassium dichromate [PMID 23718831]; quercetin [PMID 21632981]; ribonucleotide; sunitinib [PMID 31533062]; theophylline [PMID 18951874]; urethane [PMID 28818685]; valproic acid [PMID 25979313, 27188386]; zearalenone [PMID 19371625].
UTP15 is in a complex with G3BP1; RORA.